# Mercaptopyruvate sulfurtransferase (gene MPST, UniProt Q3MHG3, BMDBP00113)

Organism: Bos taurus
Type: enzyme
General function: Inorganic ion transport and metabolism

## Associated metabolites
Sulfate